Organism: Homo sapiens

Regulation collected from pathway and interaction resources:
1. AR (Androgen receptor) regulates transcription of [this gene product] [HTRIdb; PMID 20610535]
2. Binding partners, no direction known: SKP1 [HINT, HPRD, HuRI, IntAct; PMID 20596027, 22632967, 33961781, 10531035]

Intercellular roles and location: intracellular

Target: FBXO9
Identifier: Q9UK97
Protein name: F-box only protein 9